Pathway figure: Anaplasma phagocytophilum: deceptively simple or simply deceptive?
Paper: Anaplasma phagocytophilum: deceptively simple or simply deceptive?. Maiara S Severo, et al. Future Microbiol. ;7:719-731. PMC3397239, Figure 2
Text mining of the figure suggests these Homo sapiens genes: ROCK1, SYK, CASP3, CASP8, XIAP

Caption: Anaplasma phagocytophilum infection of human cells causes IL-8 secretion, which leads to the recruitment of neutrophils. Neutrophil apoptosis is inhibited through degradation of XIAP and dampening of apoptotic caspase function, such as CASP3 and CASP8. The p38 MAP kinase and the PI3K/AKT signaling pathways are involved in this process. ROS production is inhibited by modulating NADPH oxidase assembly and/or regulation of gene expression. The ERK pathway is also affected by this pathogen. PSGL-1 signaling is activated during infection leading to actin reorganization via the molecules Syk and ROCK1. A. phagocytophilum entry also requires lipid rafts, caveolin-1, GPI–GAP and flotillin 1. Recently, Ub was shown to decorate the A. phagocytophilum vacuole. GPI–GAP: Glycoinositol phospholipid anchored proteins; ROS: Reactive oxygen species; Ub: Monoubiquitination.
